Normal pressure hydrocephalus
KEGG disease H01676
Category: Nervous system disease

Normal pressure hydrocephalus (NPH) is a progressive brain disease characterized by gait impairment, urinary incontinence, and dementia, and by ventricular enlargement in the absence of elevated intracranial pressure. NPH can be secondary to disease processes that cause inflammation of the arachnoid, such as subarachnoid hemorrhage, traumatic brain injury, or meningitis. As many as half of patients with NPH have no identifiable risk factor, and it is called idiopathic normal pressure hydrocephalus (INPH). Although INPH is usually considered an acquired form of hydrocephalus because the onset of symptoms is not until late in life, it has been reported that a subset of patients with INPH may actually have congenital hydrocephalus. Symptoms can be alleviated with a cerebrospinal fluid (CSF) shunt.

Classification
Human diseases in ICD-11 classification > 08 Diseases of the nervous system > Disorders of cerebrospinal fluid pressure or flow > 8D64  Hydrocephalus

Cross-references
ICD-11: 8D64.04
MeSH: D006850
OMIM: 236690 611808

References
Golz L et al. Outcome of modern shunt therapy in patients with idiopathic normal pressure hydrocephalus 6 years postoperatively. J Neurosurg 121:771-5 (2014) doi:10.3171/2014.6.JNS131211
Wilson RK and Williams MA. Evidence that congenital hydrocephalus is a precursor to idiopathic normal pressure hydrocephalus in only a subset of patients. J Neurol Neurosurg Psychiatry 78:508-11 (2007) doi:10.1136/jnnp.2006.108761
McGirt MJ et al. Diagnosis, treatment, and analysis of long-term outcomes in idiopathic normal-pressure hydrocephalus. Neurosurgery 57:699-705; discussion 699-705 (2005) PMID:16239882 [treatment]
Zhang J et al. Heritable essential tremor-idiopathic normal pressure hydrocephalus (ETINPH). Am J Med Genet A 146A:433-9 (2008) doi:10.1002/ajmg.a.31958
